Class: enzyme

Ligands:
- M826 (inhibitor, inhibition; pIC50 6.7; human; PMID 15686936)
- Z-WEHD-FMK (inhibitor, inhibition, selective; human; PMID 12903195)
- uracil 20 (inhibitor, inhibition; pIC50 5.5; human; PMID 29648825)

Target: Caspase 5
Family: C14: Caspase
Genes: human CASP5